cytosyl-4'-dehydro-beta-D-glucuronate (cpd33920) in ModelSEED biochemistry

formula C10H10N3O7, charge -1, mass 284.205; SMILES Nc1ccn([C@@H]2O[C@H](C(=O)[O-])C(=O)[C@H](O)[C@H]2O)c(=O)n1; InChIKey MVILQFUTTMAQGD-VXUIKNBNSA-M

Synonyms: cytosyl-4'-oxo-beta-D-glucuronate

MetaCyc CPD-17161

Formed in:
- Acceptor + cytosyl-beta-D-glucuronate <=> Donor-H2 + cytosyl-4'-dehydro-beta-D-glucuronate (rxn48417)
Consumed in:
- H+ + Aminated-Amine-Donors + cytosyl-4'-dehydro-beta-D-glucuronate <=> Deaminated-Amine-Donors + cytosyl-4'-amino-beta-D-glucuronate (rxn47588)